A human disease entry

Genes:
Cyclin D1 (overexpression) (cyclin D1)
p16/INK4a (deletion) (cyclin dependent kinase inhibitor 2A)
p53 (mutation) (tumor protein p53)

Drugs:
Ibrutinib
Acalabrutinib
Zanubrutinib
Pirtobrutinib
Pemigatinib (FGFR1 rearrangement)
Bortezomib
Brexucabtagene autoleucel
Lenalidomide
Sonrotoclax

This disease is Mantle cell lymphoma.
KEGG disease H01464
Category: Cancer

Mantle cell lymphoma (MCL) is a B-cell non-Hodgkin lymphoma (NHL) and it accounts for about 6% of all NHL cases. Diagnosis is based on lymph node, bone marrow, or tissue morphology of centrocytic lymphocytes, small cell type, or blastoid variant cells. The molecular hallmark and putative initiating oncogenic event in MCL is the t(11;14)(q13;q32) translocation resulting in constitutional overexpression of cyclin D1 and cell cycle dysregulation in almost all cases. Clinically, MCL shows an aggressive clinical course with a continuous relapse pattern and a median survival of only 3-5 years. However, recently a subset of 15% long-term survivors has been identified with a rather indolent clinical course.

Parent group:
Non-Hodgkin lymphoma

Classification:
Human diseases in ICD-11 classification > 02 Neoplasms > Neoplasms of haematopoietic or lymphoid tissues > Mature B-cell neoplasms > 2A85  Other specified mature B-cell neoplasms or lymphoma
Tumor markers [br08442.html]

Cross-references:
ICD-11: 2A85.5
MeSH: D020522

References:
Vose JM. Mantle cell lymphoma: 2015 update on diagnosis, risk-stratification, and clinical management. Am J Hematol 90:739-45 (2015) PMID:26103436 [description, gene, drug]
Wang Y and Ma S. Risk factors for etiology and prognosis of mantle cell lymphoma. Expert Rev Hematol 7:233-43 (2014) doi:10.1586/17474086.2014.889561
Cheah CY et al. Mantle Cell Lymphoma. J Clin Oncol 34:1256-69 (2016) PMID:26755518 [description, gene, drug]
Dreyling M. Mantle cell lymphoma: biology, clinical presentation, and therapeutic approaches. Am Soc Clin Oncol Educ Book 191-8 (2014) PMID:24857076 [description, gene, drug]
Chen Y et al. Current regimens and novel agents for mantle cell lymphoma. Br J Haematol 167:3-18 (2014) PMID:24974852 [drug]
